Polyketomycin biosynthetic gene cluster (DoBISCUIT) (part 1 of 2)

Organism: Streptomyces diastatochromogenes; strain Tü6028

Genes, in cluster order
- pokSAMS metK (Polk_00010, FJ483966 2-358, +): putative S-adenosylmethionine synthetase(fragment) putative methionine adenosyltransferase(fragment). SAM; 5.1 general function
- pokR3 (Polk_00020, FJ483966 395-1375, +): putative phosphotransferase. 5.1 general function
  note: putative kinase
  PMID 19266534: Organisation of the biosynthetic gene cluster and tailoring enzymes in the biosynthesis of the tetracyclic quinone glycoside antibiotic polyketomycin. (Chembiochem. , 2009) Curator's comment: polyketomycin生合成clusterの解析論文。 機能推定は配列解析から。 pokR3: kinase Family/Domain FD IPR011611, IPR002173 Curator's comment: [IPR011611] Carbohydrate/purine kinase (Domain) [IPR002173] Carbohydrate/puine kinase, PfkB, conserved site (Conserved_site)
- pokS8 (Polk_00030, FJ483966 1372-2619, +): putative NDP-hexose C-3 C-methyltransferase. alpha-L-axenose; 2.3 modification addition of sugar moiety; EC 2.1.1.-
  note: putative dNDP-hexose 3-C-methyltransferase
  PMID 19266534: Organisation of the biosynthetic gene cluster and tailoring enzymes in the biosynthesis of the tetracyclic quinone glycoside antibiotic polyketomycin. (Chembiochem. , 2009) Curator's comment: polyketomycin生合成clusterの解析論文。 機能推定は配列解析から。 pokS8: dNDP-hexose 3-C-methyltransferase Related Reference ACC Q9XC68 PmId PMID 11180386: Insights into the Branched-Chain Formation of Mycarose: Methylation Catalyzed by an (S)-Adenosylmethionine-Dependent Methyltransferase We are grateful to Dr. Eugene Seno and the Lilly Research Laboratories for their generous gift of the plasmid pHJL311 and to the National Institutes of Health for grants (GM 35 906 and 54 346). H.-w.L. also thanks the National Institute of General Medical Sciences for a MERIT Award. T.M.H. was a trainee of the National Institute of General Medical Sciences (Biotechnology Training Grant: 2 T32 GM08347). (Angew Chem Int Ed Engl. , 2001) Curator's comment: Blast 2nd, id66%, 1e-152 Streptomyces fradiae_tylCIII NDP-hexose 3-C-methyltransferase TylCIII abstract: TylC3は(S)-adenosylmethylthionine(AdoMet)-dependent enzymeで、L-mycaroseの生合成においてmethyl分枝の付着を触媒する。 C-3 methylationは立体配置の反転を進め、いかなるcofactorsの補助も必要としない。 代謝回転速度は1.4±0.1 min-1 この論文を引用しているEryBIII に関する論文によると、axial立体配置でのC-3 OH基を持つD-sugarを基質とするようだ。 ACC A4F7P8 PmId PMID 15610855: Engineering biosynthetic pathways for deoxysugars: branched-chain sugar pathways and derivatives from the antitumor tetracenomycin. (Chem Biol. , 2004) Curator's comment: Blast 5th, id64%, 1e-14
- pokR1 (Polk_00040, FJ483966 2700-5897, +): putative transcriptional regulator. SARP family; 4.1 transcriptional regulator
  note: putative transcriptional regulator
  PMID 19266534: Organisation of the biosynthetic gene cluster and tailoring enzymes in the biosynthesis of the tetracyclic quinone glycoside antibiotic polyketomycin. (Chembiochem. , 2009) Curator's comment: polyketomycin生合成clusterの解析論文。 機能推定は配列解析から。 pokR1: transcriptional regulator Related Reference ACC Q2MGB3 NITE Fred_00260 PmId PMID 18556785: Identification and utility of FdmR1 as a Streptomyces antibiotic regulatory protein activator for fredericamycin production in Streptomyces griseus ATCC 49344 and heterologous hosts. (J Bacteriol. , 2008) Curator's comment: Blast 461st, id32%, 2e-27, N末motif hit部分約400aa保存あり Streptomyces griseus_fdmR1 Regulatory protein FdmR1はStreptomyces antibiotic regulatory protein (SARP) familyのメンバーに高い類似性を示す。 fdmR1不活化でfredericamycin(FDM)生合成不可、相補で回復。 RT-PCRによる転写解析で、fdm gene cluster 28genesのうちfdmRとfdmT2以外の26genesが、FdmR1のpositive control下にあることが判明。 fdmR1過剰発現でFDM力価は5.6倍に改善。 fdm clusterを異種性に発現した時、Streptomyces albusではFDM産生可能だが、Streptomyces lividansではできない。 しかし、fdmR1を恒常的に発現するとFDM産生をもたらすことができる。そしてputative ketoreductaseをコードするfdmCを、fdmR1と同時に過剰発現することによってさらに拡大される。
- pokGT2 (Polk_00050, FJ483966 7088-5940, -): putative glycosyltransferase. 2.3 modification addition of sugar moiety
  note: putative glycosyltrasnferase
  PMID 19266534: Organisation of the biosynthetic gene cluster and tailoring enzymes in the biosynthesis of the tetracyclic quinone glycoside antibiotic polyketomycin. (Chembiochem. , 2009) Curator's comment: polyketomycin生合成clusterの解析論文。 機能推定は配列解析から。 pokGT2: glycosyltransferase Related Reference ACC Q9ZGB8 NITE Lando_00220 PmId PMID 11755402: Elucidation of the function of two glycosyltransferase genes (lanGT1 and lanGT4) involved in landomycin biosynthesis and generation of new oligosaccharide antibiotics. (Chem Biol. , 2001) PMID 16039521: Iteratively acting glycosyltransferases involved in the hexasaccharide biosynthesis of landomycin A. (Chem Biol. , 2005) Curator's comment: Blast 4th, id39%, 6e-51 Streptomyces cyanogenus_lanGT1 Glycosyl transferase homolog [DoBISCUIT]D-olivose glycosyltransferase --- [PMID:11755402](2001) landomycinとurdamycinのglycosyltransferase gene cassettesで発現実験、産物解析。 LanGT1は、他のD-olivoseの4-OH基へ2つ目のD-olivoseを結合するD-olivosyltransferaseである。 LanGT4がD-olivoseの3-OH基にL-rhodinoseを付着するL-rhodinosyltransferaseである。 LanGT4の基質特異性はゆるい。 --- [PMID:16039521](2005) landomycin E(糖側鎖がtrisaccharide: -D-olivose-D-olivose-L-rhodinose)は、wild株でlandomycin Aへ変換されるが、lanGT1 mutantではlandomycin I (tetrasaccharide: -D-olivose-D-olivose-L-rhodinose-D-olivose)を蓄積。 これは5番目の糖の移動がLanGT1の不在下で起こることができないことを示す。 したがって、LanGT1はこれまでに示されている2番目に加えて、5番目のglycosyltransferも触媒する。 - Significanceでは2番目と4番目と書いてあるが、内容を確認すると4番目→5番目の間違い。 また、同著者らの後発の論文ではlandomycin I はD-olivoseひとつのみを持ち、このtetrasaccharideを持つものはlandom
- pokABC2 (Polk_00060, FJ483966 7910-7101, -): putative drug resistance ABC transporter permease protein. 4.3 transport
  note: putative ABC transporter transmembrane component
  PMID 19266534: Organisation of the biosynthetic gene cluster and tailoring enzymes in the biosynthesis of the tetracyclic quinone glycoside antibiotic polyketomycin. (Chembiochem. , 2009) Curator's comment: polyketomycin生合成clusterの解析論文。 機能推定は配列解析から。 pokABC2: ABC transporter, transmembrane component おそらく産生細胞外へのpolyketomycin輸送に関連する。 Related Reference ACC O86917 PmId PMID 9696745: A silent ABC transporter isolated from Streptomyces rochei F20 induces multidrug resistance. (J Bacteriol. , 1998) Curator's comment: Blast 39th, id39%, 7e-48 Streptomyces rochei_ORF2 ORF2 protein Streptomyces rochei F20で、Msr-ORF1とMsr-ORF2は、ABC transporter superfamily のメンバーであるATP-binding proteinとtransmembrane proteinに各々似ていた。msrを破壊しても形質変化は認められず、行った実験条件では発現が検出されず、inducerの発見には至っていない。msrのプロモーター領域をexpressing promoterに入れ替えたプラスミドを作成し、Streptomyces lividans TK21に形質転換させると、薬剤や化学物質(doxorubicin, oleandomycin, erythromycin, tetracycline, spiramycin, streptothricin, tobramycin, novomycin, streptomycin, chloramphenicol, phenol, pentachlorophenol, tetrachlorohydroquinone, ethidium bromide)に抵抗性を示した ACC P32011 NITE Adria_00140 PmId PMID 1924314: A bacterial analog of the mdr gene of mammalian tumor cells is present in Streptomyces peucetius, the producer of daunorubicin and doxorubicin. (Proc Natl Acad Sci U S A. , 1991) PMID 9006006: Expression and characterization of DrrA and DrrB proteins of Streptomyces peucetius in Escherichia coli: DrrA is an ATP binding protein. (J Bacteriol. , 1997) PMID 15709779: Biochemical cha
- pokABC1 (Polk_00070, FJ483966 8839-7907, -): putative drug resistance ABC transporter ATP-binding protein. 4.3 transport
  note: putative ABC transporter ATP-binding component
  PMID 19266534: Organisation of the biosynthetic gene cluster and tailoring enzymes in the biosynthesis of the tetracyclic quinone glycoside antibiotic polyketomycin. (Chembiochem. , 2009) Curator's comment: polyketomycin生合成clusterの解析論文。 機能推定は配列解析から。 pokABC1: ABC transporter, ATP-binding component おそらく産生細胞外へのpolyketomycin輸送に関連する。 Related Reference ACC Q53716 PmId PMID 8326867: Streptomyces antibioticus contains at least three oleandomycin-resistance determinants, one of which shows similarity with proteins of the ABC-transporter superfamily. (Mol Microbiol. , 1993) Curator's comment: BLAST id53% Streptomyces antibioticus_oleC-ORF4 ATP-binding protein S. antibioticsでOleanomycinに抵抗性を示す遺伝子を単離。 OleC plasmidでクローニングされたORFが5つあり、 Orf4 (NBD), Orf5(TMD)がABC transorterとして働いているのではないかと推論。 ACC P32010 NITE Adria_00130 PmId PMID 1924314: A bacterial analog of the mdr gene of mammalian tumor cells is present in Streptomyces peucetius, the producer of daunorubicin and doxorubicin. (Proc Natl Acad Sci U S A. , 1991) PMID 9006006: Expression and characterization of DrrA and DrrB proteins of Streptomyces peucetius in Escherichia coli: DrrA is an ATP binding protein. (J Bacteriol. , 1997) PMID 15709779: Biochemical characterization of domains in the membrane subunit DrrB that interact with the ABC subunit DrrA: identification of a conserved motif. (Biochemistry. , 2005) PMID 19063901: Translational coupling controls expression and function of the DrrAB drug efflux pump. (J Mol Biol. , 2009) PMID 20
- pokGT1 (Polk_00080, FJ483966 9073-10266, +): putative glycosyltransferase. 2.3 modification addition of sugar moiety
  note: putative glycosyltransferase
  PMID 19266534: Organisation of the biosynthetic gene cluster and tailoring enzymes in the biosynthesis of the tetracyclic quinone glycoside antibiotic polyketomycin. (Chembiochem. , 2009) Curator's comment: polyketomycin生合成clusterの解析論文。 機能推定は配列解析から。 pokGT1: glycosyltransferase Related Reference ACC Q194Q0 NITE Mith_00250 PmId PMID 10660060: Characterization of two glycosyltransferases involved in early glycosylation steps during biosynthesis of the antitumor polyketide mithramycin by Streptomyces argillaceus. (Mol Gen Genet. , 2000) PMID 22997042: Cooperation of two bifunctional enzymes in the biosynthesis and attachment of deoxysugars of the antitumor antibiotic mithramycin. (Angew Chem Int Ed Engl. , 2012) Curator's comment: Blast 3rd, id41%, 2e-62 Streptomyces argillaceus_mtmGIV Glycosyltransferase --- [PMID: 10660060](2000) mtmGII の上流約2kbにある2580bp領域のシークエンスからmtmGIV, mtmGIIIを同定。 これらの産物はglycosyltransferasesに似ていて、motif保存もある。 mtmGIII mutantは、糖を含まないpremithramycinoneと、C-12a-OにひとつだけD-olivoseの付着したpremithramycin A1を蓄積。 mtmGIV mutantは、premithramycinoneと4-demethyl-premithramycinoneを蓄積。 それぞれの遺伝子発現で相補されたが、交差相補はできなかった。 4つのglycosyltransferase genes(mtmGI-GIV)と2つのmethyltransferase genes(mtmMI and mtmMII)を欠いたmutantは4-demethyl-premithramycinoneを蓄積。このmutant株でのmtmGIV or mtmGIII どちらかのみの発現は、4-demethyl-premithramycinoneをglycosylationしなかった。 mtmMI and mtmMII と一緒にmtmGIII and mtmGIV が発現されたとき、糖鎖付加派生体 premithramycins A1, A2 and A3(それぞれtrisaccharideの糖を1つ、2つ、3つ含む)が産生された。 4-demethyl-premithramycinoneが糖鎖付
- pokS6 (Polk_00090, FJ483966 10263-11291, +): putative NDP-hexose C-4 ketoreductase. 2.3 modification addition of sugar moiety
  note: putative NDP-hexose 4-ketoreductase
  PMID 19266534: Organisation of the biosynthetic gene cluster and tailoring enzymes in the biosynthesis of the tetracyclic quinone glycoside antibiotic polyketomycin. (Chembiochem. , 2009) Curator's comment: polyketomycin生合成clusterの解析論文。 機能推定は配列解析から。 pokS6: NDP-hexose 4-ketoreductase Related Reference ACC O33708 NITE Adria_00200 PmId PMID 9209071: Cloning and characterization of the Streptomyces peucetius dnmZUV genes encoding three enzymes required for biosynthesis of the daunorubicin precursor thymidine diphospho-L-daunosamine. (J Bacteriol. , 1997) PMID 10631513: A two-plasmid system for the glycosylation of polyketide antibiotics: bioconversion of epsilon-rhodomycinone to rhodomycin D. (Chem Biol. , 1999) PMID 9447597: Production of the antitumor drug epirubicin (4'-epidoxorubicin) and its precursor by a genetically engineered strain of Streptomyces peucetius. (Nat Biotechnol. , 1998) Curator's comment: Blast 12th, id48%, 5e-45 Streptomyces peucetius_dnmV Thymidine diphospho-4-keto-2,3,6-trideoxyhexulose reductase [DoBISCUIT]NDP-hexose C-4 ketoreductase -- [PMID: 9209071](1997) dnmV: 4-keto基の還元 dnmV不活化mutant産物解析と相補による回復から、daunosamine生合成に関与することは確認されている。dTDP-4-ketodeoxyhexulose ketoreductase機能の割り当ては配列解析に基づく。 -- [PMID: 10631513](1999) 異種性ホストにおけるL-daunosamineの生合成と付着のための最少の情報は、dnmLMJVUTS genesによってコードされる。 DnmVとavrE and eryBIV genesの産物は、DNR and DXRに由来する4'-epimeric anthracyclinesの合成を通して、dTDP-4-ketohexulose reductasesであることが証明されている(ref26)。 ↓そのref26 [PMID: 9447597](1998) abstract S.p
- pokS5 (Polk_00100, FJ483966 11296-12594, +): putative pyridoxamine 5'-phosphate-dependent NDP-hexose C-3 dehydratase. beta-D-amicetose; 2.3 modification addition of sugar moiety
  note: putative NDP-hexose 3-dehydratase
  PMID 19266534: Organisation of the biosynthetic gene cluster and tailoring enzymes in the biosynthesis of the tetracyclic quinone glycoside antibiotic polyketomycin. (Chembiochem. , 2009) Curator's comment: polyketomycin生合成clusterの解析論文。 機能推定は配列解析から。 pokS5: NDP-hexose 3-dehydratase Related Reference ACC Q9ALN8 NITE Spino_00050 PmId PMID 17076492: Characterization of SpnQ from the spinosyn biosynthetic pathway of Saccharopolyspora spinosa: mechanistic and evolutionary implications for C-3 deoxygenation in deoxysugar biosynthesis. (J Am Chem Soc. , 2006) PMID 18345667: In vitro characterization of the enzymes involved in TDP-D-forosamine biosynthesis in the spinosyn pathway of Saccharopolyspora spinosa. (J Am Chem Soc. , 2008) Curator's comment: Blast 21st, id70%, 1e-167 Saccharopolyspora spinosa_spnQ probable NDP-hexose-3,4-dehydratase [DoBISCUIT]pyridoxamine 5'-phosphate-dependent NDP-hexose C-3 dehydratase -- [PMID: 17076492] SpnQをクローニング、過剰発現、精製して、"ColD-like" conditions と "E1-like" conditionsの両方で触媒活性をテスト。 E3のような特異的reductaseを必要とせず、一般的なferredoxin/ferredoxin reductase またはflavodoxin/flavodoxin reductaseと効率的に働く。 -- [PMID: 18345667] dTDP-D-forosamine形成に関連する5つの酵素SpnO, N, Q, R, and Sの生化学的機能解明。 SpnQのsteady-state kinetic parameters、基質特異性を調査。
- pokU2 (Polk_00110, FJ483966 13832-12678, -): putative FMNH2-dependent monooxygenase. two-component system; 3.3 modification reduction
  note: putative acyl-CoA dehydrogenase
  PMID 19266534: Organisation of the biosynthetic gene cluster and tailoring enzymes in the biosynthesis of the tetracyclic quinone glycoside antibiotic polyketomycin. (Chembiochem. , 2009) Curator's comment: polyketomycin生合成clusterの解析論文。 機能推定は配列解析から。 pokU2: acyl-CoA dehydrogenase Related Reference ACC Q53907 NITE Actino_00110 PmId PMID 18245777: Mechanism and regulation of the Two-component FMN-dependent monooxygenase ActVA-ActVB from Streptomyces coelicolor. (J Biol Chem. , 2008) PMID 19246012: Biosynthesis of actinorhodin and related antibiotics: discovery of alternative routes for quinone formation encoded in the act gene cluster. (Chem Biol. , 2009) PMID 22086671: Epoxyquinone formation catalyzed by a two-component flavin-dependent monooxygenase involved in biosynthesis of the antibiotic actinorhodin. (Chembiochem. , 2011) PMID 23601640: Biosynthetic conclusions from the functional dissection of oxygenases for biosynthesis of actinorhodin and related streptomyces antibiotics. (Chem Biol. , 2013) Curator's comment: BLAST id43%, 2e-65 Streptomyces coelicolor_actVA-ORF5 ActVA 5 protein [DoBISCUIT]FMNH2-dependent monooxygenase -- [PMID: 18245777](2008) ActVA-ORF5/ActVB systemの論文を複数出しているValton J.らの報告。 ActVA-ORF5はActVBとFMN-dependent two-component monooxygenase systemを構成する。 ActVA-ORF5は還元型flavinを利用するmonooxygenase。 AvtVBはNADH:flavin oxidoreductaseで、ActVA-ORF5に還元型FMNを供給する。 ActVA-ORF5/ActVB systemはdihydrokalafunginのhydroxylationを触媒。 ActVBが還元型FMNの移動を調節して、monooxygenase活性を調節しうる。 -- [PMI
- pokU1 (Polk_00120, FJ483966 14350-13829, -): putative NADH-dependent FMN reductase. two-component system; 3.3 modification reduction; EC 1.5.1.42
  note: dimerase
  PMID 19266534: Organisation of the biosynthetic gene cluster and tailoring enzymes in the biosynthesis of the tetracyclic quinone glycoside antibiotic polyketomycin. (Chembiochem. , 2009) Curator's comment: polyketomycin生合成clusterの解析論文。 機能推定は配列解析から。 pokU1: dimerase -- UniProt Product nameがPokU2になっている。Gene nameはpokU1。 登録ミスと思われる。 Related Reference ACC Q02058 NITE Actino_00230 PmId PMID 7615536: Identification of a flavin:NADH oxidoreductase involved in the biosynthesis of actinorhodin. Purification and characterization of the recombinant enzyme. (J Biol Chem. , 1995) PMID 18245777: Mechanism and regulation of the Two-component FMN-dependent monooxygenase ActVA-ActVB from Streptomyces coelicolor. (J Biol Chem. , 2008) PMID 19246012: Biosynthesis of actinorhodin and related antibiotics: discovery of alternative routes for quinone formation encoded in the act gene cluster. (Chem Biol. , 2009) PMID 22086671: Epoxyquinone formation catalyzed by a two-component flavin-dependent monooxygenase involved in biosynthesis of the antibiotic actinorhodin. (Chembiochem. , 2011) Curator's comment: Blast 3rd, id45%, 2e-28 Streptomyces coelicolor_actVB Actinorhodin polyketide dimerase [DoBISCUIT]NADH-dependent FMN reductase -- [PMID:7615536](1995) ActVB の機能同定論文。 ActVB proteinはflavin:NADH oxidoreductaseであると示されている。 -- [PMID:18245777](2008) ActVA-ORF5/ActVB systemの論文を複数出しているValton J.らの報告。 ActVA-ORF5はActVBとFMN-dependent two-component monooxygenase systemを構成する。 ActVA-ORF5は還元型flavinを利用するmonooxygenase。
- pokS4 (Polk_00130, FJ483966 15348-14347, -): putative NDP-hexose C-3 ketoreductase. beta-D-amicetose alpha-L-axenose; 2.3 modification addition of sugar moiety
  note: putative NDP-hexose 3-ketoreductase
  PMID 19266534: Organisation of the biosynthetic gene cluster and tailoring enzymes in the biosynthesis of the tetracyclic quinone glycoside antibiotic polyketomycin. (Chembiochem. , 2009) Curator's comment: polyketomycin生合成clusterの解析論文。 機能推定は配列解析から。 pokS4: NDP-hexose 3-ketoreductase Related Reference ACC Q9ALN5 NITE Spino_00080 PmId PMID 18345667: In vitro characterization of the enzymes involved in TDP-D-forosamine biosynthesis in the spinosyn pathway of Saccharopolyspora spinosa. (J Am Chem Soc. , 2008) Curator's comment: Blast 8th, id51%, 3e-83 Saccharopolyspora spinosa_spnN Probable NDP-hexose-3-ketoreductase Forosamine合成過程で、3位のケト基の還元に関与する。 -- NAD(P)H-dependent dTDP-3,4-diketo-2,6-dideoxy-D-glucose 3-ketoreductase_SpnN dTDP-D-glucose, RfbB(dTDP-D-glucose→dTDP-4-keto-6-deoxy-D-glucose), TylX3(SpnNの1つ前の反応を担うSpnOのhomologue), SpnN, and NADPHをインキュベーションしてできた産物がdTDP-4-keto-2,6-dideoxy-D-glucoseであることをHPLC chromatogram、1H NMR spectrumなどで確認している。NADPHはNADHの2倍速く消費されるので、おそらくNADPH-dependentである。
- pokS3 (Polk_00140, FJ483966 16772-15342, -): putative NDP-hexose 2,3-dehydratase. beta-D-amicetose alpha-L-axenose; 2.3 modification addition of sugar moiety
  note: putative dTDP-hexose 2,3-dehydratase
  PMID 19266534: Organisation of the biosynthetic gene cluster and tailoring enzymes in the biosynthesis of the tetracyclic quinone glycoside antibiotic polyketomycin. (Chembiochem. , 2009) Curator's comment: polyketomycin生合成clusterの解析論文。 機能推定は配列解析から。 pokS3: dTDP-hexose 2,3-dehydratase Related Reference ACC Q9ALN6 NITE Spino_00070 PmId PMID 18345667: In vitro characterization of the enzymes involved in TDP-D-forosamine biosynthesis in the spinosyn pathway of Saccharopolyspora spinosa. (J Am Chem Soc. , 2008) Curator's comment: Blast 19th, id52%, 1e-127 Saccharopolyspora spinosa_spnO Probable NDP-hexose-2,3-dehydratase Forosamine合成の初期段階で NDP-4-keto-6-deoxy-glucoseの2,3位の脱水反応を行う。 dTDP-4-keto-6-deoxy-D-glucose 2,3-dehydratase_SpnO dTDP-D-glucose, RfbB(dTDP-D-glucose→dTDP-4-keto-6-deoxy-D-glucose), and either NADH or NADPHと一緒にSpnO and SpnNをインキュベートし、NAD(P)Hの消費量をフォローしてtandem reactionを測定。SpnO or SpnNのどちらかを欠いた場合、消費が見られなかった。 dTDP-3,4-diketo-2,6-dideoxy-D-glucoseは不安定で急速にdTDP and maltolに分解してしまうため、SpnOのみの触媒効率は定量できていない。 -- SpnNはdTDP-3,4-diketo-2,6-dideoxy-D-glucose 3-ketoreductaseであることが他で報告されている。
- pokM3 (Polk_00150, FJ483966 18424-16769, -): putative 6-methylsalicylic acid--CoA ligase putative 6-methylsalicylyl-CoA synthetase. 3,6-dimethylsalicylic acid; 3.4 other modification
  note: putative 6-methylsalicylic acid-AMP ligase
  PMID 19266534: Organisation of the biosynthetic gene cluster and tailoring enzymes in the biosynthesis of the tetracyclic quinone glycoside antibiotic polyketomycin. (Chembiochem. , 2009) Curator's comment: polyketomycin生合成clusterの解析論文。 機能推定は配列解析から。 pokM3: 6-methylsalicylic acid-AMP ligase PokM3(putative AMP ligase) or PokL(putative acyl-CoA ligase)によって、3,6-dimethyl-salicylic acidが糖に付着されるかもしれない。 Related Reference ACC B0BLM7 NITE Madu_00180 PmId PMID 20718468: Enediyne antitumor antibiotic maduropeptin biosynthesis featuring a C-methyltransferase that acts on a CoA-tethered aromatic substrate. (J Am Chem Soc. , 2010) Curator's comment: Blast 2nd, id74%, 0.0 Actinomadura madurae_mdpB2 CoA ligase MdpB1,MdpB2の機能解析。 in vitroでMdpB1は基質として6-methylsalicylic acidを認識するC-methyltransferase だと同定した。mdpB1を大腸菌にて過剰発現・精製し、6-methylsalicylic acidを合成したことを確認した。実験した全ての条件下でS-adenosyl-L-methionine存在下で6-methylsalicylic acidをメチル化出来なかったことから、提案してきた経路を改変する必要性を認めた。 MdpB2についても大腸菌で発現・精製し、in vitroで予測されたCoA ligase activityを確かめた。ATP or CoA存在下でMdpB2とともに6-methylsalicylic acidをincubateさせると、新規産物が得られた。これは、CoA thioesterと一致した。つまり、MdpB2はMdpB1よりも以前に反応することを示した。 反応速度論的解析より、MdpB2はで様々なsalicylic acidsを活性化できる雑多なCoA ligaseであることが判明した。 ACC Q7X279 PmId Curator's comment: Blast 4th, id55%, 1e-156 Streptomyces sp. WA46_sdgA Putative salicyl-AMP ligase salicylate分解gene clusterにある遺伝子。 異種性にsdgAを発現させた細胞抽出液でsalicylateを反応させるとsalicylyl-CoAが検出された。 benzoate, 3-hydroxybenzoate, 4-hydroxybenzoate, gentisate, 2-aminobenzoate, salicylamide, sali
- pokM1 (Polk_00160, FJ483966 23640-18421, -): polyketide synthase putative 6-methylsalicylic acid synthase. iterative 3,6-dimethylsalicylic acid; 1.1 PKS; EC 2.3.1.165
  note: putative 6-methylsalicylic acid synthase
  modules and substrates: B1 acetyl-CoA; malonyl-CoA
  domain order (lower case is inactive): KS - AT - TH - KR - ACP
  PMID 19266534: Organisation of the biosynthetic gene cluster and tailoring enzymes in the biosynthesis of the tetracyclic quinone glycoside antibiotic polyketomycin. (Chembiochem. , 2009) Curator's comment: polyketomycin生合成clusterの解析論文。 機能推定は配列解析から。 pokM1: 6-methylsalicylic acid synthase 反復性に働くtype I PKSに属する。 Related Reference ACC Q0R4P8 NITE Chth_00060 PmId PMID 16793515: Genetic characterization of the chlorothricin gene cluster as a model for spirotetronate antibiotic biosynthesis. (Chem Biol. , 2006) PMID 16677607: Cloning and characterization of a bacterial iterative type I polyketide synthase gene encoding the 6-methylsalicyclic acid synthase. (Biochem Biophys Res Commun. , 2006) PMID 20534347: Insights into bacterial 6-methylsalicylic acid synthase and its engineering to orsellinic acid synthase for spirotetronate generation. (Chem Biol. , 2010) PMID 26833898: Insights into 6-Methylsalicylic Acid Bio-assembly by Using Chemical Probes. (Angew Chem Int Ed Engl. , 2016) Curator's comment: BLAST id56% Streptomyces antibioticus_chlB1 ChlB1 [DoBISCUIT]6-methylsalicylic acid synthase(polyketide synthase) --- [PMID: 16793515](2006) chlorothricin(CHL) gene clusterに関する文献。 chlB1(1,756 aa): Type I PKS: KS-AT-KR-DH-ACP chlB1にはtype I PKS domainが存在することが示されており、chlB1の不活化変異株を作成し、その生産物をLC-MS, HR-MSを使って、CHLではなく、methylsalicylic acid moietyが欠損しているdesmethylsalicyloyl CHL(DM-CHL)であることを確認している。 また、このchlB1不活化変異株にchlB1遺伝子を相補すると、DM-CHLはCHLへと変換されることをHPLCで精製してLC-MSを使うことで確認している。 --- [PMID: 16677607](
- pokM2 (Polk_00170, FJ483966 24665-23637, -): putative 3,6-dimethylsalicylyltransferase. 3,6-dimethylsalicylic acid; 3.4 other modification
  note: putative beta-ketoacyl-ACP synthase
  PMID 19266534: Organisation of the biosynthetic gene cluster and tailoring enzymes in the biosynthesis of the tetracyclic quinone glycoside antibiotic polyketomycin. (Chembiochem. , 2009) Curator's comment: polyketomycin生合成clusterの解析論文。 機能推定は配列解析から。 pokM2: beta-ketoacyl-ACP synthase 機能不明なAviNに似ている。 Related Reference ACC Q0R4P5 NITE Chth_00090 PmId PMID 19266533: Dissection of two acyl-transfer reactions centered on acyl-S-carrier protein intermediates for incorporating 5-chloro-6-methyl-O-methylsalicyclic acid into chlorothricin. (Chembiochem. , 2009) Curator's comment: Blast 2nd, id49%, 3e-88 Streptomyces antibioticus ChlB3 [DoBISCUIT]6-methylsalicylyltransferase 異種性発現、精製したChlB1 ACP domain, ChlB2, ChlB3, ChlB6を使い、ChlB1(PKS)-ACPからChlB2(ACP)への6-methylsalicylyl transferがChlB3によるものであり、ChlB6ではできないことをHPLCで確認している。 6-methylsalicylic acid(6-MSA)では活性が検出されないので、ChlB1(PKS)-ACPから6-MSAとして放出されることなく、直接ChlB2(ACP)へ移動される。
- pokMT1 (Polk_00180, FJ483966 25763-24720, -): 6-methylsalicylyl-CoA C-3 C-methyltransferase. 3,6-dimethylsalicylic acid; 3.2 modification methylation; EC 2.1.1.-
  note: C-methyltransferase
  PMID 19266534: Organisation of the biosynthetic gene cluster and tailoring enzymes in the biosynthesis of the tetracyclic quinone glycoside antibiotic polyketomycin. (Chembiochem. , 2009) Curator's comment: polyketomycin生合成clusterの解析論文。 pokMT1: C-methyltransferase PokMT1はSAM-dependent methyltransferaseであると配列解析から提唱される。 pokMT1不活化mutantは、主要産物として3,6-dimethyl-salicylic acid部分を含まないpolyketomycin(POK-MD1)を産生。 また、6-methyl-salicylic acid部分を持つ化合物POK-MD2もわずかに産生。 よって、PokMT1は6-methyl-salicylic acidのC-3をmethyl化して3,6-dimethyl-salicylic acidを形成する。 POK-MD1>>POK-MD2であることから、3,6-dimethyl-salicylic acidとなってから他の部分と結合すると考えられる。 Related Reference ACC B0BLM5 NITE Madu_00160 PmId PMID 20718468: Enediyne antitumor antibiotic maduropeptin biosynthesis featuring a C-methyltransferase that acts on a CoA-tethered aromatic substrate. (J Am Chem Soc. , 2010) Curator's comment: Blast 2nd, id72%, 1e-142 Actinomadura madurae_mdpB1 C-methyltransferase MdpB1,MdpB2の機能解析。 mdpB1を大腸菌にて過剰発現・精製し、6-methylsalicylic acidを合成したことを確認した。実験した全ての条件下でS-adenosyl-L-methionine存在下で6-methylsalicylic acidをメチル化出来なかったことから、提案してきた経路を改変する必要性を認めた。 MdpB2についても大腸菌で発現・精製し、in vitroで予測されたCoA ligase activityを確かめた。ATP or CoA存在下でMdpB2とともに6-methylsalicylic acidをincubaeさせると、新規産物が得られた。これは、CoA thioesterと一致した。つまり、MdpB2はMdpB1よりも以前に反応することを示した。 反応速度論的解析により、MdpB1はCoA-tethered aromatic substrate特異的なC-methyltransferaseであることを示した。
- pokP1 (Polk_00190, FJ483966 25972-27240, +): polyketide synthase beta-ketoacyl synthase subunit. type II PKS; 1.1 PKS
  note: putative alpha-ketoacyl synthase
  modules and substrates: A
  domain order (lower case is inactive): KS
  PMID 19266534: Organisation of the biosynthetic gene cluster and tailoring enzymes in the biosynthesis of the tetracyclic quinone glycoside antibiotic polyketomycin. (Chembiochem. , 2009) Curator's comment: polyketomycin生合成clusterの解析論文。 機能推定は配列解析から。 pokP1: alpha-ketoacyl synthase pokP1不活化mutantはpolyketomycin非産生。 polyketomycinの中間体やshunt産物も非産生。 Related Reference ACC Q54495 NITE Nogl_00370 PmId PMID 8668120: A gene cluster involved in nogalamycin biosynthesis from Streptomyces nogalater: sequence analysis and complementation of early-block mutations in the anthracycline pathway. (Mol Gen Genet. , 1996) Curator's comment: Blast 12th, id74%, 1e-173 Streptomyces nogalater_snoa1 Snoa1 [DoBISCUIT]polyketide synthase beta-ketoacyl synthase subunit S. nogalaterのanthracycline生合成gene clusterを解析。 11kb領域に11ORFs(snoEDCBA123XYZ)が同定されている。 sno1: KS, AT aclacinomycin生合成がブロックされたS.galilaeus mutantsの相補によりminimal PKSを確認している。
- pokP2 (Polk_00200, FJ483966 27237-28460, +): polyketide synthase chain length factor subunit. type II PKS; 1.1 PKS
  note: putative beta-ketoacyl synthase
  modules and substrates: A
  domain order (lower case is inactive): CLF
  PMID 19266534: Organisation of the biosynthetic gene cluster and tailoring enzymes in the biosynthesis of the tetracyclic quinone glycoside antibiotic polyketomycin. (Chembiochem. , 2009) Curator's comment: polyketomycin生合成clusterの解析論文。 機能推定は配列解析から。 pokP2: beta-ketoacyl synthase Related Reference ACC Q54496 NITE Nogl_00380 PmId PMID 8668120: A gene cluster involved in nogalamycin biosynthesis from Streptomyces nogalater: sequence analysis and complementation of early-block mutations in the anthracycline pathway. (Mol Gen Genet. , 1996) Curator's comment: Blast 12th, id61%, 1e-129 Streptomyces nogalater_snoa2 Snoa2 [DoBISCUIT]polyketide synthase chain length factor subunit S. nogalaterのanthracycline生合成gene clusterを解析。 11kb領域に11ORFs(snoEDCBA123XYZ)が同定されている。 sno2: CLF aclacinomycin生合成がブロックされたS.galilaeus mutantsの相補によりminimal PKSを確認している。
- pokP3 (Polk_00210, FJ483966 28501-28758, +): polyketide synthase acyl carrier protein subunit. type II PKS; 1.1 PKS
  note: acyl carrier protein
  modules and substrates: A
  domain order (lower case is inactive): ACP
  PMID 19266534: Organisation of the biosynthetic gene cluster and tailoring enzymes in the biosynthesis of the tetracyclic quinone glycoside antibiotic polyketomycin. (Chembiochem. , 2009) Curator's comment: polyketomycin生合成clusterの解析論文。 機能推定は配列解析から。 pokP3: acyl carrier protein Related Reference ACC Q9X463 NITE Naphcy_00030 PmId PMID 10206788: Isolation and characterization of the naphthocyclinone gene cluster from Streptomyces arenae DSM 40737 and heterologous expression of the polyketide synthase genes. (Gene. , 1999) Curator's comment: Blast 2nd, id51%, 2e-15 Streptomyces arenae_ncnC Acyl carrier protein NcnC: PKS acyl carrier protein minimal PKS ACPとして異種性発現実験に使用している。